Purine nucleotide biosynthesis in Glaesserella parasuis serovar 5 (strain SH0165) (Haemophilus parasuis)

Class: Purine metabolism

Regulator: HTH-type transcriptional repressor PurR, gene purR (HAPS_0522), UniProt B8F4D0
  Function: Is the main repressor of the genes involved in the de novo synthesis of purine nucleotides, regulating purB, purC, purEK, purF, purHD, purL, purMN and guaBA expression. PurR is allosterically activated to bind its cognate DNA by binding the purine corepressors, hypoxanthine or guanine, thereby effecting transcription repression.
